Reaction: 2 butanal + 2 nitrite = 2 Butyl-1-nitronate + O2
Not balanced or not checked.
Compounds:
- butanal (MNXM1017; chebi:15743), C4H8O, charge 0, SMILES CCCC=O
- nitrite (MNXM107; chebi:16301), NO2, charge -1, SMILES O=N[O-]
- Butyl-1-nitronate (MNXM167350; sabiorkM:23736)
- O2 (MNXM735438; chebi:15379), O2, charge 0, SMILES O=O

The same reaction in each source database:
- SABIO-RK: O2 + 2 Butyl-1-nitronate = 2 Butanal + 2 Nitrite

Names: nitronate monooxygenase
EC numbers: 1.13.12.16 (nitronate monooxygenase)
Source identifiers: SABIO-RK 9682
MetaNetX MNXR133907
